Tumor-associated macrophages and epithelial-to-mesenchymal transition in hepatocellular carcinoma
Relationship between epithelial-to-mesenchymal transition and the inflammatory microenvironment of hepatocellular carcinoma. Long Yan, et al. J Exp Clin Cancer Res. 2018;37:203. PMC6114477, F1

Tumor-associated macrophages and epithelial-to-mesenchymal transition in hepatocellular carcinoma. TNFα binds to the receptor TNFR (mainly TNFR1) to phosphorylate PKD2, which then forms a complex with PI3K. This complex stabilizes the high expression of β-catenin via the PI3K/AKT/GSK-3β pathway, upregulates Snail and Twist transcription, and participates in the process of epithelial-to-mesenchymal transition (EMT) to promote tumor invasion and metastasis. IL-8 secreted by TAMs participates in the EMT via the JAK2/STAT3/Snail pathway. It also activates FOXC1 via PI3K/AKT HIF-1α, leading to transactivation of CXC chemokine receptor (CXCR) and CC chemokine ligand 2 (CCL2), otherwise, neurotensin (NTS) and IL-8 are also activated abnormally, leading to upregulated expression of VEGF and MMP9 via the NTS/IL-8 pathway. IL-6 induces EMT by binding to the IL-6R receptor to induce STAT3 phosphorylation via the JAK/STAT3 pathway, leading to downregulated E-cadherin expression and upregulated vimentin expression. This interaction can also induce upregulation of the expression of Snail, ZEB1, ZEB2, Twist and other transcription factors to promote tumor metastasis. TGFβ secreted by TAMs modulates the expression of EMT-related genes at the epigenetic level via the classic TGF-β/TGF-β R/Smad signaling pathway. It also acts on Snail, Slug and other transcription factors via the RhoA/Cdc42, JKN/p38, Erk1/2 and PI3K/Akt pathways. EGF binds to hepatoma cell epidermal growth factor receptor (EGFR), activating downstream ERK/PI3K/AKT, ras/raf/MEK/MAPK, NF-κB and other pathways

Possible Homo sapiens genes, matched automatically to the figure's text: EGF, NTS, MMP8, PKD2, RHOA, SMAD3, SMAD2, HNF4A, MMP9, CDC42, SMAD4, STAT3, GSK3B, CXCR1, FOXC1, CTNNB1, CDH1, ZEB2, ZEB1, CDH2
Possible Mus musculus genes, matched automatically to the figure's text: Egf, Nts, Mmp8, Pkd2, Jak2, Rhoa, Smad3, Hif1a, Smad2, Hnf4a, Mmp9, Cdc42, Smad4, Stat3, Gsk3b, Cxcr1, Foxc1, Ctnnb1, Cdh1, Zeb2, Zeb1, Cdh2, Apk
